Pathway figure: MTX cellular pathway
Paper: The Genetic Architecture of Methotrexate Toxicity Is Similar in Drosophila melanogaster and Humans. Galina Kislukhin, et al. G3 (Bethesda). 2013 Aug;3(8):1301-1310. PMC3737169, F2
Automatic matches of the figure's words to Homo sapiens gene names (unchecked): AMPD1, ADSL, GGH, FPGS, ADK, GART, ATIC, TYMS, DHFR, MTR

Caption: MTX cellular pathway. MTX enters cancer cells via the reduced folate carrier, and the efflux across the cell membrane is mediated by various ABC transporters. Inside the cell, MTX is converted to active methotrexate polyglutamates by folylpolyglutamate synthetase (FPGS), which adds glutamate residues to MTX. The primary action of MTX is inhibition of the enzyme dihydrofolate reductase (DHFR), which converts dihydrofolate to tetrahydrofolate. The effect of MTX depends on the function and expression of several other enzymes in the folate pathway, including methylenetetrahydrofolate dehydrogenase, 5,10-methylenetetrahydrofolate reductase, and thymidylate synthetase. Degradation of MTXPGs to MTX depends on the activity of the lysosomal enzyme GGH, which catalyzes the removal of polyglutamates (). AMP deaminase (AMPD1) converts adenosine monophosphate (AMP) to inosine monophosphate (IMP). Adenylosuccinate synthase (ADSS) and adenylosuccinate lyase (ADSL) counteract the action of AMPD1, convert IMP back to AMP in a two-step process. Adenylate kinase catalyzes the formation of two molecules of ADP from AMP and ATP; ADP is the substrate for oxidative phosphorylation that forms ATP. GSTs are not known to directly interact with methotrexate but are main mediators of detoxification by conjugation of xenobiotics with glutathione.
